SNORD115-10 (Homo sapiens): relations recorded in Comparative Toxicogenomics Database

SNORD115-10 is affected by aflatoxin B1 [PMID 27153756]; benzo[a]pyrene [PMID 27901495]; valproic acid [PMID 29154799].